Nfe2: innate immunity interactions
Curated in InnateDB. Organism: Mus musculus.

- Alas2 interacts with Nfe2 (physical association; Alas2 dna). chromatin immunoprecipitation assays, erythroid progenitor cell, erythroleukemia cell line, PMID 19966288
- Nfe2 interacts with Ciita (physical association; Ciita dna). pull down, PMID 20211142
- Nfe2 interacts with Hbb-b2 (physical association; Hbb-b2 dna). chromatin immunoprecipitation assays, erythroid progenitor cell, erythroleukemia cell line, PMID 19966288
- Tal1 interacts with Nfe2 (physical association; Nfe2 dna). chromatin immunoprecipitation assay, hematopoietic progenitor cell, hematopoietic cell line, PMID 19346495